Caption: Diverse roles of ethylene in regulating agronomic traits in rice. In rice, ethylene regulates a wide variety of major agronomic traits ranging from emerging from the soil to grain filling and senescence. Ethylene promotes growth of coleoptiles/mesocotyls by partially inhibiting JA biosynthesis. In contrast, JA promotes rice leaf senescence through a cascade of OsCOI1b-OsJAZ-OsEIN3-OsORE1. JA and ethylene synergistically accelerate rice leaf senescence by activating common and differential SAGs. Ethylene positively regulates rice grain size/weight, flowering, tillering and leaf angle but negatively affects rice grain filling and salt tolerance. The lower ratio of ethylene to ABA is beneficial for rice grain filling. Upon submergence, SUB1A negatively regulates GA response by inhibiting the degradation of SLR1/SLRL1 to restrict plant growth in submergence-tolerance species. On the contrary, ethylene promotes internode elongation through increasing transcription of SK1/2 and GA production to escape flooding in deepwater rice. OsGI1, OsGIGANTEA1; RCN1, TERMINAL FLOWER1/CENTRORADIALIS-like; GY1/EG1, GAOYAO/EXTRA GLUME; HKT2;1, HIGH-AFFINITY K+ TRANSPORTER2;1; SLR1, Slender Rice-1; SLRL1 SLR-like 1; ABA, abscisic acid; GA, gibberellin; JA, jasmonate; COI1, coronatine insensitive 1; JAZ, jasmonate ZIM-domain protein. Blue lines indicate the leaf senescence regulatory pathway. Purple lines indicate the submergence tolerance regulatory pathway. Arrows and T-bars indicate direct or indirect activation and suppression, respectively. Dotted lines indicate several or unknown steps involved in the pathway.
Paper: Diverse Roles of Ethylene in Regulating Agronomic Traits in Rice. Cui-Cui Yin, et al. Front Plant Sci. 2017;8:1676. PMC5622985, F3
Pathway figure: Diverse roles of ethylene in regulating agronomic traits in rice
